Organism: Escherichia coli O6:K15:H31 (strain 536 / UPEC)

Sub-pathway: 7,8-dihydroneopterin triphosphate from GTP
Step 1 of 1: GTP cyclohydrolase 1, gene folE (ECP_2193), UniProt Q0TFT7, EC 3.5.4.16
  GTP + H2O = 7,8-dihydroneopterin 3'-triphosphate + formate + H(+) [RHEA:17473]
  Evidence for the pathway: by sequence model

Pathway: 7,8-dihydroneopterin triphosphate biosynthesis (cofactor biosynthesis) in Escherichia coli O6:K15:H31 (strain 536 / UPEC).
